Anthocyanins as Key Phytochemicals Acting for the Prevention of Metabolic Diseases: An Overview
Anthocyanins as Key Phytochemicals Acting for the Prevention of Metabolic Diseases: An Overview. Madalina Nistor, et al. Molecules. 2022 Jul;27(13):4254. PMC9268666, F2

The biosynthesis pathway of ANs in plant cells. CHS: chalcone synthase, CHI: chalcone isomerase, F3H: flavanone 3-hydroxylase, F3′H: flavonoid 3′-hydroxylase, F3′5′H: flavonoid 3′,5′-hydroxylase, DFR: dihydroflavonol 4-reductase, ANS: anthocyanidin synthase, UFGT: flavonoid 3-O-glucosyltransferase, MT: O-methyl transferase (original contribution).
